Branched-chain fatty acid metabolism: steps and enzymes across species

Class: Lipid metabolism. Curated in 6 organisms.

Members:
- ATP-binding cassette sub-family D member 3 (EC 3.1.2.-, 7.6.2.-), 3 proteins: a long-chain fatty acyl-CoA + H2O = a long-chain fatty acid + CoA + H(+); a long-chain fatty acid(in) + ATP + H2O = a long-chain fatty acid(out) + ADP + phosphate + H(+); a very long-chain fatty acyl-CoA + H2O = a very long-chain fatty acid + CoA + H(+); a very long-chain fatty acid(in) + ATP + H2O = a very long-chain fatty acid(out) + ADP + phosphate + H(+); phytanoyl-CoA + H2O = 3,7,11,15-tetramethylhexadecanoate + CoA + H(+); 3,7,11,15-tetramethylhexadecanoate(in) + ATP + H2O = 3,7,11,15-tetramethylhexadecanoate(out) + ADP + phosphate + H(+); pristanoyl-CoA + H2O = 2,6,10,14-tetramethylpentadecanoate + CoA + H(+); 2,6,10,14-tetramethylpentadecanoate(in) + ATP + H2O = 2,6,10,14-tetramethylpentadecanoate(out) + ADP + phosphate + H(+); hexadecanedioyl-CoA + H2O = hexadecanedioate + CoA + H(+); hexadecanedioate(in) + ATP + H2O = hexadecanedioate(out) + ADP + phosphate + H(+); (5Z,8Z,11Z,14Z,17Z)-eicosapentaenoyl-CoA + H2O = (5Z,8Z,11Z,14Z,17Z)-eicosapentaenoate + CoA + H(+); (5Z,8Z,11Z,14Z,17Z)-eicosapentaenoate(in) + ATP + H2O = (5Z,8Z,11Z,14Z,17Z)-eicosapentaenoate(out) + ADP + phosphate + H(+); (4Z,7Z,10Z,13Z,16Z,19Z)-docosahexaenoyl-CoA + H2O = (4Z,7Z,10Z,13Z,16Z,19Z)-docosahexaenoate + CoA + H(+); (4Z,7Z,10Z,13Z,16Z,19Z)-docosahexaenoate(in) + ATP + H2O = (4Z,7Z,10Z,13Z,16Z,19Z)-docosahexaenoate(out) + ADP + phosphate + H(+); docosanoyl-CoA + H2O = docosanoate + CoA + H(+); docosanoate(in) + ATP + H2O = docosanoate(out) + ADP + phosphate + H(+); tetracosanoyl-CoA + H2O = tetracosanoate + CoA + H(+); tetracosanoate(in) + ATP + H2O = tetracosanoate(out) + ADP + phosphate + H(+); hexacosanoyl-CoA + H2O = hexacosanoate + CoA + H(+); hexacosanoate(in) + ATP + H2O = hexacosanoate(out) + ADP + phosphate + H(+)
- Methyl-branched lipid omega-hydroxylase (EC 1.14.15.14, 1.14.15.28), 3 proteins: a methyl-branched lipid + O2 + 2 reduced ferredoxin [iron-sulfur] cluster + 2 H(+) = an omega-hydroxy-methyl-branched lipid + H2O + 2 oxidized ferredoxin [iron-sulfur] cluster.; cholest-4-en-3-one + 6 reduced [2Fe-2S]-[ferredoxin] + 3 O2 + 5 H(+) = (25R)-3-oxocholest-4-en-26-oate + 6 oxidized [2Fe-2S]-[ferredoxin] + 4 H2O
